Pathway figure: Mechanism of action of toll-like receptors (TLRs)
Paper: Pathoanatomy and Clinical Correlates of the Immunoinflammatory Response Following Orthopaedic Trauma. Benjamin W. Sears, et al. J Am Acad Orthop Surg. ;17(4):255-265. PMC2675552, F3
Possible Homo sapiens genes, matched automatically to the figure's text: TLR1, TLR2, TLR4, IRF3
Possible Mus musculus genes, matched automatically to the figure's text: Tlr1, Tlr2, Tlr4

Caption: Mechanism of action of toll-like receptors (TLRs). Using the intracellular complex TRIF/TRAM, these transmembrane proteins trigger intracellular signaling pathways, resulting in the release of inflammatory cytokines via either the nuclear factor-κB (NF-κB) pathway or the release of interferons. The receptor TLR4 has been isolated as a major driver of the immune response in sterile inflammatory settings. IRF-3 = interferon regulatory factor-3, TRAM = TRIF-related adaptor molecule, TRIF = toll/IL-1 receptor domain-containing adaptor-inducing interferon-β
